Kcnk1 (MGI:MGI:109322)
Organism: Mus musculus
Type: Gene Ontology causal activity model

Annotated activities:
- Kcnk1 acts causally upstream of or within potassium ion transport [PMID 15540117]
- Kcnk1 has potassium channel activity [PMID 15540117]
- Kcnk1 has protein binding [PMID 15540117]
Other statements:
- Kcnk1 (located in endosome) [PMID 15540117]